SEPTIN9 (septin 9)
Homo sapiens, PhosphoSitePlus regulatory sites

Protein type: Cell cycle regulation; Cytoskeletal; Hydrolase
UniProt: Q9UHD8

Modified sites with a known effect (2):
- T24 phosphorylation: EVETPNStPPRRVQT | function: molecular association, regulation | process: cell cycle regulation | protein binding: PIN1 (induced) | PMID 23990466
- S30 phosphorylation: SGPALKRsFEVEEVE | process: apoptosis, induced; cell adhesion, induced | PMID 25944883
